Possible Homo sapiens genes, matched automatically to the figure's text: APC, CD27, FOXP3, BCL2

Caption: The combination of cross-linking antibodies specific for TNFRSF members and innate cytokines, such as IFN-1, driven by engagement of PRR, synergize to expand conventional effector T cells (Tcon). Additional activity against regulatory T cells (Treg) likely compound the efficacy of targeting this pathway. Many members of the TNFRSF are inducible, while others are constitutively expressed by both Tcon and Treg. Nodes of metabolic activity and survival likely contribute to T cell fate decisions that occur after TNFRSF engagement, and could be exploited to sculpt qualities of T cell responses for different elements of cancer vaccine implementation, affecting efficacy.
Paper: TNF-receptor superfamily agonists as molecular adjuvants for cancer vaccines. Timothy N.J. Bullock. Curr Opin Immunol. ;47:70-77. PMC5626616, F1
Pathway figure: TNF-receptor superfamily agonists as molecular adjuvants for cancer vaccines
